Pathway figure: Phospho-proteomic analysis of primary human colon epithelial cells during the early Trypanosoma cruzi infection phase
Paper: Phospho-proteomic analysis of primary human colon epithelial cells during the early Trypanosoma cruzi infection phase. Shankar Suman, et al. PLoS Negl Trop Dis. 2018 Sep;12(9):e0006792. PMC6160231, F3
Text mining of the figure suggests these Homo sapiens genes: STAT5A, FGR, FYN, CTNNB1, SRC, LYN, HCK, LCK, WNK1

Caption: Cellular pathways associated with the altered phosphoproteins as a result of T. cruzi infection were derived and grouped at the meta-level using enrichment analysis of significant protein changes mapped to the following canonical pathway groups: immunological response, fibrotic extracellular response, neuronal response, intracellular signaling, and stress-associated signaling. Proteins were categorized into type or class (node color) and degree of connection to their respective cellular signaling pathways (node size).
